Organism: Mus musculus
Source: CORUM 5.0

Subunits:
1. Agtr1a
2. Agtrap

Complex: Agtr1a-Agtrap complex